Automatic matches of the figure's words to Homo sapiens gene names (unchecked): CCL4, FOXP3, BATF3, TF
Automatic matches of the figure's words to Mus musculus gene names (unchecked): Ccl4, Foxp3, Batf3

Caption: Effect of WNT signaling on cancer immunosurveillance. (i) Activation of the WNT/β-catenin pathway in cancer cells inhibits the secretion of CCL4 and recruits BATF3-dependent DCs to the TME. This causes a decrease in DC-derived CXCL10 levels and limits CD8+ CTL infiltration, leading to defective cross-priming. WNT ligands released by cancer cells can induce the canonical WNT signaling pathway in DCs, leading to the increased secretion of IL-10, restricted production of IL-12, and up-regulation of indoleamine IDO1. This contributes to the production of Treg cells and the subsequent inhibition of CTL activity. The inhibition of GSK3 in cancer cells promotes β-catenin activation and subsequently stabilizes PD-L1, which drives CTL exhaustion upon interactions with PD-1. Canonical WNT/β-catenin in MDSCs inhibits their ability to accumulate and infiltrate into malignant lesions, leading to the increased recruitment of CTLs. (ii) DKK1 secreted by latent metastatic cells prevents NK cell-dependent cancer cell lysis, which is caused by the low expression of NKALs, which engage NKARs. GSK3 inhibition and β-catenin overexpression in NK cells lead to the up-regulation of transcription factors responsible for NK cell maturation, thereby stimulating the function of NK cells as effectors. (iii) Although the expression of β-catenin is beneficial for the survival of Treg cells in vitro, the activation of TCF-1, downstream of canonical WNT signaling, blocks Foxp3 transcriptional functions and impairs the immunosuppressive activity of Treg cells. CTL, cytotoxic T cell; DKK1, Dickkopf WNT signaling pathway inhibitor 1; NKALs, NK cell activating ligands; NKARs, NK-cell-activating receptors; MDSCs, myeloid-derived suppressor cells; DC, dendritic cell; CCL4, C-C motif chemokine ligand 4; TCF, T cell factor; BATF3, basic leucine zipper ATF-Like transcription factor 3; GSK3, glycogen synthase kinase 3; PD-L1, programmed cell death ligand 1; NK, natural killer; IL-10, interleukin 10; IDO1, indoleamine 2,3-dioxygenase 1; TFs, transcription factors; Foxp3, forkhead box p3.
Paper: WNT/β-Catenin Signaling Pathway Regulating T Cell-Inflammation in the Tumor Microenvironment. Xin Li, et al. Front Immunol. 2019;10:2293. PMC6775198, F3
Pathway figure: Effect of WNT signaling on cancer immunosurveillance
